dTDP-6-deoxy-α-D-allose biosynthesis

Organisms with evidence: Escherichia coli str. K-12 substr. MG1655, Saccharopolyspora spinosa, Haloferax volcanii, Streptomyces antibioticus, Saccharopolyspora erythraea NRRL 2338, Escherichia coli, Streptomyces sp. KCTC 0041BP, Aneurinibacillus thermoaerophilus, Streptomyces venezuelae, Actinoalloteichus caeruleus, Streptomyces argillaceus, Streptomyces ravidus, Streptomyces fradiae, Streptomyces peucetius subsp. caesius, Sulfurisphaera tokodaii, Micromonospora megalomicea, Streptomyces venezuelae ATCC 10712
Source: MetaCyc
The source copy stores no step order; order and directions below are inferred from shared metabolites.

Reaction steps:
1. dTTP + α-D-glucopyranose 1-phosphate + H+ => dTDP-α-D-glucose + diphosphate (EC 2.7.7.24; DTDPGLUCOSEPP-RXN)
   enzyme: dTDP-glucose pyrophosphorylase [Escherichia coli], encoded by rffH (b3789); located in cytosol
   enzyme: glucose-1-phosphate thymidylyltransferase [Saccharopolyspora spinosa], encoded by gtt (Q93EK1)
   enzyme: glucose-1-phosphate thymidylyltransferase [Haloferax volcanii], encoded by agl11 (HVO_2057)
   enzyme: glucose-1-phosphate thymidylyltransferase [Streptomyces antibioticus], encoded by oleS (Q9RR29)
   enzyme: glucose-1-phosphate thymidylyltransferase [Saccharopolyspora erythraea], encoded by rfbA (A4FPS2)
   enzyme: glucose-1-phosphate thymidylyltransferase [Escherichia coli], encoded by rmlA (Q6E7F3)
   enzyme: glucose-1-phosphate thymidylyltransferase [Streptomyces sp. KCTC 0041BP], encoded by gerD (Q331R2)
   enzyme: glucose-1-phosphate thymidylyltransferase [Aneurinibacillus thermoaerophilus], encoded by rmlA (Q6T1W3)
   enzyme: glucose-1-phosphate thymidylyltransferase [Streptomyces venezuelae], encoded by desIII (Q9ZGH2), jadQ
   enzyme: glucose-1-phosphate thymidylyltransferase [Actinoalloteichus caeruleus], encoded by novV (Q9L9E6)
   enzyme: dTDP-glucose pyrophosphorylase [Escherichia coli], encoded by rfbA (b2039); cofactors: Mg2+; inhibited by UDP-D-glucose (competitive), diphosphate, dTDP-β-L-rhamnose, dTDP-α-D-glucose; located in cytosol
   enzyme: glucose-1-phosphate thymidylyltransferase, gene not recorded
   enzyme: glucose-1-phosphate thymidylyltransferase [Streptomyces argillaceus], encoded by mtmD (Q194R4)
   enzyme: glucose-1-phosphate thymidylyltransferase [Streptomyces ravidus], encoded by ravd (D1H0J0)
   enzyme: glucose-1-phosphate thymidylyltransferase [Streptomyces fradiae], encoded by tylA1 (Q54143)
   enzyme: glucose-1-phosphate thymidylyltransferase [Streptomyces peucetius subsp. caesius], encoded by dnmL (C6K8M0)
   enzyme: glucose-1-phosphate thymidylyltransferase [Sulfolobus tokodaii], encoded by ST0452 (STK_04520); cofactors: Mg2+
   enzyme: glucose-1-phosphate thymidylyltransferase [Micromonospora megalomicea], encoded by megL
2. dTDP-α-D-glucose => H2O + dTDP-4-dehydro-6-deoxy-α-D-glucopyranose (EC 4.2.1.46; DTDPGLUCDEHYDRAT-RXN)
   enzyme: dTDP-glucose 4,6-dehydratase [Streptomyces sp. KCTC 0041BP], encoded by gerE (Q331R3); cofactors: NAD+
   enzyme: dTDP-glucose 4,6-dehydratase [Escherichia coli], encoded by rmlB (Q6E7F4)
   enzyme: dTDP-glucose 4,6-dehydratase [Aneurinibacillus thermoaerophilus], encoded by rmlB (Q6T1W2)
   enzyme: dTDP-glucose 4,6-dehydratase [Streptomyces venezuelae], encoded by desIV (Q9ZGH3), jadT (Q939Q5)
   enzyme: dTDP-glucose 4,6-dehydratase [Actinoalloteichus caeruleus], encoded by novT (Q9L9E8)
   enzyme: dTDP-glucose 4,6-dehydratase, gene not recorded
   enzyme: dTDP-glucose 4,6-dehydratase [Streptomyces fradiae], encoded by tylA2 (Q54144)
   enzyme: dTDP-glucose 4,6-dehydratase [Escherichia coli], encoded by rfbB (b2041); cofactors: NAD+; inhibited by R'C(R)SH, dTDP-6-deoxy-α-D-glucose (competitive); located in cytosol
   enzyme: dTDP-glucose 4,6-dehydratase [Streptomyces argillaceus], encoded by mtmE (Q194R3)
   enzyme: dTDP-D-glucose 4,6-dehydratase [Streptomyces peucetius subsp. caesius], encoded by dnmM (Q9R5L1); cofactors: NAD+
   enzyme: dTDP-glucose 4,6-dehydratase [Streptomyces ravidus], encoded by ravE (D1H0J1); cofactors: NAD+
   enzyme: dTDP-glucose 4,6-dehydratase [Streptomyces antibioticus], encoded by oleE (Q9RR28)
   enzyme: dTDP-glucose-4,6-dehydratase [Haloferax volcanii], encoded by agl12 (HVO_2059)
   enzyme: dTDP-glucose 4,6-dehydratase [Saccharopolyspora erythraea], encoded by gdh (Q54116); cofactors: NAD+; inhibited by dTTP (competitive), dTDP (competitive)
   enzyme: dTDP-glucose 4,6-dehydratase [Escherichia coli], encoded by rffG (b3788); cofactors: NAD+; located in cytosol
   enzyme: dTDP-glucose 4,6-dehydratase [Saccharopolyspora spinosa], encoded by gdh (Q93EK0); activated by NAD+
   enzyme: dTDP-glucose 4,6-dehydratase [Micromonospora megalomicea], encoded by megM
3. dTDP-4-dehydro-6-deoxy-α-D-glucopyranose => dTDP-4-dehydro-6-deoxy-α-D-gulose (EC 5.1.3.27; RXN-14707)
   enzyme: dTDP-4-dehydro-6-deoxy-D-glucose 3-epimerase [Streptomyces sp. KCTC 0041BP], encoded by gerF (Q331R1)
4. dTDP-4-dehydro-6-deoxy-α-D-gulose + NAD(P)H + H+ => dTDP-6-deoxy-α-D-allose + NAD(P)+ (EC 1.1.1.364; RXN-15048)
   enzyme: dTDP-4-dehydro-6-deoxy-α-D-gulose 4-ketoreductase [Streptomyces sp. KCTC 0041BP], encoded by gerKI (Q331Q7)

Genes (33): rffH, gtt, agl11, oleS, rfbA, rmlA, gerD, desIII, novV, mtmD, ravd, tylA1, dnmL, ST0452, megL, jadQ, gerE, rmlB, desIV, novT, tylA2, rfbB, jadT, mtmE, dnmM, ravE, oleE, agl12, gdh, rffG, megM, gerF, gerKI

Identifier: PWY-7413
Synonyms: dTDP-6-deoxy-α-D-allose biosynthesis
Pathway class: dTDP-sugar Biosynthesis
Expected taxonomic range: Bacteria
Key reactions: dTDP-4-dehydro-6-deoxy-alpha-D-gulose 4-ketoreductase
